iIS312_Trypomastigote: *Glycerolipid Metabolism
Organism: Trypanosoma cruzi Dm28c
2 reactions and 2 genes.

- D-Glyceraldehyde + H+ + Nicotinamide adenine dinucleotide - reduced ⇌ Glycerol + Nicotinamide adenine dinucleotide in the cytosol. Alcohol dehydrogenase (glycerol) (EC 1.1.1.72, 1.1.1.21), encoded by TCDM_02375. Rhea 30029, 30027; KEGG R01036; MetaNetX MNXR95709.
- ATP C10H12N5O13P3 + Dihydroxyacetone → ADP C10H12N5O10P2 + Dihydroxyacetone phosphate + H+ in the cytosol. Dihydroxyacetone kinase (EC 2.7.1.29), encoded by TCDM_00153. Rhea 15776, 15774; KEGG R01011; MetaNetX MNXR97361. Closed in the default model.